MNXR201327: reaction in the MetaNetX namespace

Reaction: succinyl-CoA + 2-oxindole-3-acetate = (2-oxoindol-3-yl)acetyl-CoA + succinate
Mass and charge balanced.
Compounds:
- succinyl-CoA (MNXM1104774; chebi:57292), C25H35N7O19P3S, charge -5, SMILES CC(C)(COP(=O)([O-])OP(=O)([O-])OC[C@H]1O[C@@H](N2C=NC3=C2N=CN=C3N)[C@H](O)[C@@H]1OP(=O)([O-])[O-])[C@@H](O)C(=O)NCCC(=O)NCCSC(=O)CCC(=O)[O-]
- 2-oxindole-3-acetate (MNXM1363657; chebi:188445), C10H8NO3, charge -1, SMILES O=C([O-])CC1C(=O)NC2=C1C=CC=C2
- (2-oxoindol-3-yl)acetyl-CoA (MNXM1375932; chebi:188446), C31H39N8O18P3S, charge -4, SMILES CC(C)(COP(=O)([O-])OP(=O)([O-])OC[C@H]1O[C@@H](N2C=NC3=C2N=CN=C3N)[C@H](O)[C@@H]1OP(=O)([O-])[O-])[C@@H](O)C(=O)NCCC(=O)NCCSC(=O)CC1C(=O)NC2=C1C=CC=C2
- succinate (MNXM25; chebi:30031), C4H4O4, charge -2, SMILES O=C([O-])CCC(=O)[O-]

The same reaction in each source database:
- Rhea 69779: 2-oxindole-3-acetate + succinyl-CoA = (2-oxoindol-3-yl)acetyl-CoA + succinate
